Organism: Bacillus subtilis 168
Source: DBTBS 4.1

Genes
Genes Synonyms Direction Genome position Function COG ID
yuaF
- 3182015..3182539

 
yuaG yuaH - 3180465..3181994 COG2268S
yuaI
- 3179926..3180447 COG1247M

Operon evidence: Genome analysis
Reference: Huang X, et al. (1999)

Promoters

Binding factor Regulation Location Absolute position Binding seq.(cis-element) Experimental evidence
SigW Promoter -39:+4 3182582..3182624 AATTTTGAAACTTTTCCCGAGGTGTCTCGTATAAATGGTAACG Huang X, et al. (1999): S1
Cao M, et al. (2002): AR

Terminator

Terminator sequence Absolute position Position from stop codon Free energy [kcal/mol] Downstream of
AAAAATCCCCCAGCGGAATTCGCTGGGGGATTGTTACTTTTACGC
     >>>>>>>>>>>   <<<<<<<<<<<
3179894..3179918
8..32
-23.8
yuaI

Regulated operon: yuaFGI
